A mathematical model

Component h2
  d(h2)/dtime = phi3_c2 * (1 - h2) - phi1_c2 * phi2_c2 * h2 * p / (phi1_c2 * p + phi_1_c2)
Component j_pump
  j_pump_c1 = Vp * c1^2 / (Kp^2 + c1^2)
  j_pump_c2 = Vp * c2^2 / (Kp^2 + c2^2)
Component j_receptor
  j_receptor_c1 = kf * (p * h1 * phi1_c1 / (phi1_c1 * p + phi_1_c1))^4
  j_receptor_c2 = kf * (p * h2 * phi1_c2 / (phi1_c2 * p + phi_1_c2))^4
Component h1
  d(h1)/dtime = phi3_c1 * (1 - h1) - phi1_c1 * phi2_c1 * h1 * p / (phi1_c1 * p + phi_1_c1)
Component j_diffusion
  j_diffusion = D * (c2 - c1)
Component phi
  phi1_c1 = r2 * c1 / (R1 + c1)
  phi_1_c1 = k1 / (R3 + c1)
  phi2_c1 = (k2 + r4 * c1) / (R3 + c1)
  phi3_c1 = k3 / (R5 + c1)
  phi1_c2 = r2 * c2 / (R1 + c2)
  phi_1_c2 = k1 / (R3 + c2)
  phi2_c2 = (k2 + r4 * c2) / (R3 + c2)
  phi3_c2 = k3 / (R5 + c2)
Component c2
  d(c2)/dtime = j_receptor_c2 - j_pump_c2 + j_leak + j_diffusion
Component c1
  d(c1)/dtime = j_receptor_c1 - j_pump_c1 + j_leak + j_diffusion

This is A Bifurcation Analysis of Two Coupled Calcium Oscillators (CellML model).

Publication: PMID 12779457

This CellML model runs in both OpenCell and COR to produce an oscillating output similar to that from the original published model. The units have been checked and they are consistent.
ABSTRACT: In many cell types, asynchronous or synchronous oscillations in the concentration of intracellular free calcium occur in adjacent cells that are coupled by gap junctions. Such oscillations are believed to underlie oscillatory intercellular calcium waves in some cell types, and thus it is important to understand how they occur and are modified by intercellular coupling. Using a previous model of intracellular calcium oscillations in pancreatic acinar cells, this article explores the effects of coupling two cells with a simple linear diffusion term. Depending on the concentration of a signal molecule, inositol (1,4,5)-trisphosphate, coupling two identical cells by diffusion can give rise to synchronized in-phase oscillations, as well as different-amplitude in-phase oscillations and same-amplitude antiphase oscillations. Coupling two nonidentical cells leads to more complex behaviors such as cascades of period doubling and multiply periodic solutions. This study is a first step towards understanding the role and significance of the diffusion of calcium through gap junctions in the coordination of oscillatory calcium waves in a variety of cell types.
The original paper reference is cited below:
A bifurcation analysis of two coupled calcium oscillators, Michael Bindschadler and James Sneyd, 2001, CHAOS , 11, 237-246. PubMed ID: 12779457